Pathway: acetyl-CoA biosynthesis
Organism: Streptococcus mutans serotype c (strain ATCC 700610 / UA159)

Class: Metabolic intermediate biosynthesis

Sub-pathway: acetyl-CoA from acetate
Step 1 of 2: Acetate kinase, gene ackA (SMU_1978), UniProt Q8DS57, EC 2.7.2.1
  acetate + ATP = acetyl phosphate + ADP [RHEA:11352]
  Cofactors: Mg(2+), Mn(2+)
  Location: Cytoplasm
  Evidence for the pathway: by sequence model
